LAMB4
Organism: Homo sapiens
Identifier: A4D0S4
Protein name: Laminin subunit beta-4

Regulation collected from pathway and interaction resources:
1. Signalling regulators without a cited paper, each activates LAMB4: CASP3, CASP7, EGF, EGFR, PRKCA [Wang]
2. AR (Androgen receptor) regulates transcription of LAMB4 [HTRIdb; PMID 20610535]

Intercellular roles and location: adhesion, ecm, extracellular, matrix adhesion, secreted